Repositioning Ivermectin for Covid-19 treatment: Molecular mechanisms of action against SARS-CoV-2 replication
Repositioning Ivermectin for Covid-19 treatment: Molecular mechanisms of action against SARS-CoV-2 replication. Zheng Yao Low, et al. Biochim Biophys Acta Mol Basis Dis. 2022 Feb 1;1868(2):166294-166294. PMC8526435, F2

A schematic layout on STAT dependent IFN-1 signalling, a key contributor to the cytokine storm in SARS-CoV-2 infected individuals and the action of IVM. A) The IFN-I signalling pathway showing JAK1 and TYK2 being activated upon binding of Interferon-1 (IFN-I) at the IFN-1 receptor (IFN-IR). In a normal scenario, STAT1 is predominantly activated to induce interferon-stimulated genes (ISGs)-(STAT1-ISGs) via (STAT1/STAT2/IRF9) complex, known as ISGF3 (not shown here). STAT3 activation is also present here albeit small. B) Upon SARS-CoV-2 infection the activity of STAT1 is inhibited by SARS-CoV-2 proteins (NSP1 and ORF6), leading to the upregulation of STAT3 activity that subsequently induces STAT3-ISGs. Following this, the PIAS1 and PIAS3 regulate the binding activity of STAT1 and STAT3 to the DNA respectively, via negative feedback. However, upon infection, the hyperactivation of STAT3 represses the miR-34a, an inhibitor for plasminogen activator inhibitor-1 (PAI-1), inadvertently enhancing the level of PAI-1, which in turn inhibits the activity of PIAS3. To further stress, the epidermal growth factor receptor (EGFR) produced from the reduced STAT1 activity also activates STAT3, leading to enhanced production of cytokine and chemokines. Here, IVM inhibits STAT3 activity, subsequently reducing inflammatory IL-6 cytokine production, preventing cytokine storm and ADRS. IVM also binds to the viral S protein, thereby prohibiting the attachment of S protein to the host ACE2 receptors for viral entry and reducing the viral load.

Possible Homo sapiens genes, matched automatically to the figure's text: SOCS1, TYK2, JAK1, SOCS3, STAT1, STAT3, PIAS3, PIAS1, ACE2, EGFR, EGF, SRC
